Reaction: D-aspartate + a carboxylate = an N-acyl-D-aspartate + H2O
Not balanced or not checked.
Compounds:
- D-aspartate (MNXM1364496; chebi:29990), C4H6NO4, charge -1, SMILES [NH3+][C@H](CC(=O)[O-])C(=O)[O-]
- a carboxylate (MNXM739617; metacycM:Carboxylates), CO2*, charge -1, SMILES [*]C(=O)[O-]
- an N-acyl-D-aspartate (MNXM4714; chebi:57512), C5H4NO5*, charge -2, SMILES [*]C(=O)N[C@H](CC(=O)[O-])C(=O)[O-]
- H2O (WATER; mnx:WATER), H2O, charge 0, SMILES [H]O[H]

The same reaction in each source database:
- MetaCyc: an N-acyl-D-aspartate + H2O => a carboxylate + D-aspartate

Names: N-acyl-D-aspartate deacylase
EC numbers: 3.5.1.83 (N-acyl-D-aspartate deacylase)
Source identifiers: MetaCyc 3.5.1.83-RXN
MetaNetX MNXR147547
